# aminopeptidase N (pepN, PA3083)

Organism: Pseudomonas aeruginosa PAO1
Location: Cytoplasmic
General function: cellular protein metabolic process
Specific function: peptidase activity, metallopeptidase activity, zinc ion binding

## Reactions
R-S-Cysteinylglycine + Water <=> S-Substituted L-cysteine + Glycine
a polypeptide + H2O => a polypeptide + an L-amino acid
Water => Amino-Acids-20

## Gene Ontology
Function: peptidase activity; metallopeptidase activity; zinc ion binding
Process: cellular protein metabolic process